MNXR149256: R05614

Reaction: S-adenosyl-L-homocysteine (MNXM1102167) + ubiquinone-8 (MNXM1368798) = S-adenosyl-L-methionine (MNXM1363767) + 3-demethylubiquinol-8 (MNXM1363938)
Not balanced or not checked.
Compounds:
- S-adenosyl-L-homocysteine (MNXM1102167; chebi:57856), C14H20N6O5S, charge 0, SMILES NC1=NC=NC2=C1N=CN2[C@@H]1O[C@H](CSCC[C@H]([NH3+])C(=O)[O-])[C@@H](O)[C@H]1O
- ubiquinone-8 (MNXM1368798; chebi:61683), C49H74O4, charge 0, SMILES COC1=C(OC)C(=O)C(C/C=C(\C)CC/C=C(\C)CC/C=C(\C)CC/C=C(\C)CC/C=C(\C)CC/C=C(\C)CC/C=C(\C)CCC=C(C)C)=C(C)C1=O
- S-adenosyl-L-methionine (MNXM1363767; chebi:59789), C15H23N6O5S, charge 1, SMILES C[S+](CC[C@H]([NH3+])C(=O)[O-])C[C@H]1O[C@@H](N2C=NC3=C2N=CN=C3N)[C@H](O)[C@@H]1O
- 3-demethylubiquinol-8 (MNXM1363938; chebi:61705), C48H74O4, charge 0, SMILES COC1=C(O)C(C/C=C(\C)CC/C=C(\C)CC/C=C(\C)CC/C=C(\C)CC/C=C(\C)CC/C=C(\C)CC/C=C(\C)CCC=C(C)C)=C(C)C(O)=C1O
EC numbers: 2.1.1.64 (3-demethylubiquinol 3-O-methyltransferase)

The same reaction in each source database:
- ModelSEED rxn11946 (R05614): S-Adenosyl-L-methionine + 2-Octaprenyl-3-methyl-5-hydroxy-6-methoxy-1,4-benzoquinone = S-Adenosyl-homocysteine + 3 H+ + Ubiquinone-8
- ModelSEED rxn32357 (rxn891_m): S-Adenosyl-L-methionine + 2-Octaprenyl-3-methyl-5-hydroxy-6-methoxy-1,4-benzoquinone = S-Adenosyl-homocysteine + 3 H+ + Ubiquinone-8
